Npm2 (MGI:MGI:1890811)
Organism: Mus musculus
Type: Gene Ontology causal activity model

Annotated activities:
- Npm2 has chromatin binding [PMID 24105743]
- Npm2 acts causally upstream of or within chromatin remodeling [PMID 12714744]
Other statements:
- Npm2 (located in nucleus) [PMID 12714744]